Organism: Homo sapiens
Source: CollecTRI2
Regulator class: other regulator or complex
Content: signed links from curated resources and from text mining of abstracts (ExTRI2); counts in brackets are statements of an increase or a decrease

Activated targets (2):
- LGALS9 (galectin 9): GOA
- LGALS8 (galectin 8): GOA

Repressed targets (4):
- LGALS12 (galectin 12): GOA
- LGALS2 (galectin 2): GOA
- LGALS3 (galectin 3): GOA
- LGALS4 (galectin 4): GOA

Regulator: CD28 (CD28 molecule)
